A drug

Properties
Formula: C16H21NO
Exact mass: 243.1623
Mol weight: 243.34

Efficacy
Analgesic (narcotic), Opioid receptor agonist

Targets
OPRM1

Pathways of the targets
Neuroactive ligand-receptor interaction (hsa04080)

Class
Neuropsychiatric agent
DG01564  Opioid receptor agonist
DG01563  mu-Opioid receptor agonist
Analgesic
DG01984  Opioid analgesics

Name of this drug: Norlevorphanol (INN)
KEGG drug D12692

Classification
Drug groups > Neuropsychiatric agent > DG01564  Opioid receptor agonist > DG01563  mu-Opioid receptor agonist
Drug groups > Analgesic > DG01984  Opioid analgesics
Target-based classification of drugs > G Protein-coupled receptors > Rhodopsin family > Opioid > OPRM1
Narcotics and psychotropics in Japan [br08308.html] > Narcotics by Control Act Article 2 Table 1 (76 substances)

Cross-references
CAS: 1531-12-0
PubChem: 497621105
